cfa-miR-421
Canis familiaris, miRTarBase

Content: experimentally tested microRNA to target interactions; genes are those of the organism named

Repressed targets with strong evidence (1):
- SIRT3 (sirtuin 3): Luciferase reporter assay (site UGACCUAGGAAAACUGUACAA); PMID 27107702
